ACTRT2 (Homo sapiens): relations recorded in Comparative Toxicogenomics Database
This database curates links between chemicals and genes. Its gene-to-gene pairs are inferred by rule, often only because both genes are linked to the same chemical, so the cited papers may not show a direct effect.

ACTRT2 is affected by 2,2',4,4'-Tetrabromodiphenyl ether [PMID 23146750]; 3,3',4,4',5-pentachlorobiphenyl [PMID 23146750]; CGP 52608 [PMID 28238834]; benzo[a]pyrene [PMID 27901495]; bisphenol A [PMID 23146750, 25181051]; folic acid [PMID 21867686]; ozone [PMID 35835166]; perfluorooctanoic acid [PMID 23146750]; sodium arsenite [PMID 25879800]; valproic acid [PMID 29154799].
ACTRT2 is in a complex with RORA.